mozavaptan
Homo sapiens, Comparative Toxicogenomics Database, MeSH C076251

Mozavaptan affects the activity of protein:
- TP53 (PMID 35435491)

Effects on cell and tissue processes:
- mozavaptan results in increased cell population proliferation, in T-Lymphocytes, Cells, Cultured (PMID 36503817)
